Protein CsiD (csiD, b2659, UniProt P76621)

Organism: Escherichia coli K-12 MG1655
EC: 1.14.11.64
General function: iron ion binding
Specific function: May be involved in the control of utilization of gamma-aminobutyric acid.

Gene Ontology
Function: iron ion binding